probable hydrolase (PA3172)

Organism: Pseudomonas aeruginosa PAO1
Location: Cytoplasmic
General function: glycolate biosynthetic process, metabolic process
Specific function: phosphoglycolate phosphatase activity, hydrolase activity

Gene Ontology
Function: phosphoglycolate phosphatase activity; hydrolase activity
Process: glycolate biosynthetic process; metabolic process